Embryonic liver development enabled by dhx15 Drer
Organism: Danio rerio
Type: Gene Ontology causal activity model

Activities:
1. activity of dhx15 [mutant phenotype: PMID 38612527]
   is causally upstream of or within embryonic liver development [mutant phenotype: PMID 38612527]

Gene products: dhx15